Pathway figure: Protein Synthesis by Platelets: Historical and New Perspectives
Paper: Protein Synthesis by Platelets: Historical and New Perspectives. Andrew S. Weyrich, et al. J Thromb Haemost. ;7(2):241-246. PMC3027201, F1

Caption: During the final stages of differentiation, splicing factors accumulate in the cytoplasm of megakaryocytes. The splicing components, along with specific pre-mRNAs, are transferred to anucleate platelets. Stimulated platelets activate their splicing machinery and generate mature mRNAs that are subsequently translated into protein. This novel pathway of control provides platelets with a mechanism to alter their transcriptome and proteome profile in response to cellular activation.
